RHEA:55692: an inositol-1-phosphoceramide + H2O = 1D-myo-inositol 1-phosphate + an N-acyl-sphingoid base + H(+)

Left side:
- an inositol-1-phosphoceramide [inositol phosphoceramide(1−)]: CHEBI:64916; formula C10H17NO11PR2, charge -1; SMILES *C(=O)N[C@@H](COP(=O)([O-])O[C@@H]1[C@H](O)[C@H](O)[C@@H](O)[C@H](O)[C@H]1O)[C@@H](*)O
- H2O [water]: CHEBI:15377; formula H2O, charge 0; SMILES O
Right side:
- 1D-myo-inositol 1-phosphate [1D-myo-inositol 1-phosphate(2−)]: CHEBI:58433; formula C6H11O9P, charge -2; SMILES O=P([O-])([O-])O[C@@H]1[C@H](O)[C@H](O)[C@@H](O)[C@H](O)[C@H]1O
- an N-acyl-sphingoid base [N-acylsphingoid]: CHEBI:83273; formula C4H7NO3R2, charge 0; SMILES [1*][C@@H](O)[C@H](CO)NC([2*])=O
- H(+) [hydron]: CHEBI:15378; formula H, charge 1; SMILES [H+]
Reaction SMILES (left to right): *C(=O)N[C@@H](COP(=O)([O-])O[C@@H]1[C@H](O)[C@H](O)[C@@H](O)[C@H](O)[C@H]1O)[C@@H](*)O.[H]O[H]>>O=P([O-])([O-])O[C@@H]1[C@H](O)[C@H](O)[C@@H](O)[C@H](O)[C@H]1O.[1*][C@@H](O)[C@H](CO)NC([2*])=O.[H+]
Status: approved, chemically balanced.

Literature: PMID:11006294
